Enzyme: CARM1 (coactivator associated arginine methyltransferase 1)
Species: Homo sapiens
Database: iPTMnet

Substrates (methylation sites) (11):
- CEBPB (CCAAT enhancer binding protein beta): R3 (UniProt); PMID 20111005
- DNAJA3 (DnaJ heat shock protein family (Hsp40) member A3): R238 (UniProt); R293 (UniProt); R58 (UniProt); PMID 23455924
- ELAVL1 (ELAV like RNA binding protein 1): R217 (UniProt); PMID 12237300
- ELAVL4 (ELAV like RNA binding protein 4): R248 (UniProt); PMID 16508003
- EP300 (EP300 lysine acetyltransferase): R2142 (UniProt); R580 (UniProt); R604 (UniProt); PMID 15731352, 11701890
- H3-3A (H3.3 histone A): R18 (UniProt); PMID 15345777
- H3C1 (H3 clustered histone 1): R18 (UniProt); PMID 15345777
- H3C15 (H3 clustered histone 15): R18 (UniProt); PMID 15345777
- PABPC1 (poly(A) binding protein cytoplasmic 1): R455 (UniProt); R460 (UniProt); PMID 11850402
- POLR2A (RNA polymerase II subunit A): R1603 (UniProt); PMID 26700805
- QKI (QKI, KH domain containing RNA binding): R242 (UniProt); PMID 23455924
